MetaCyc pathway: choline degradation III

1 reaction in ModelSEED biochemistry, ordered through shared intermediates.

1. rxn40127 | choline trimethylamine-lyase (acetaldehyde-forming) | Acetaldehyde + (CH3)3N => Choline | EC 4.3.99.4

Classes: Choline Degradation; Amine and Polyamine Degradation; Degradation/Utilization/Assimilation